Organism: Marinobacter nauticus (strain ATCC 700491 / DSM 11845 / VT8) (Marinobacter aquaeolei)

Member: D-alanine--D-alanine ligase, gene ddl (Maqu_2450), UniProt A1U3F6, EC 6.3.2.4
  2 D-alanine + ATP = D-alanyl-D-alanine + ADP + phosphate + H(+) [RHEA:11224]
  Cofactors: Mg(2+), Mn(2+)
  Location: Cytoplasm
  Function: Cell wall formation.
  Evidence for the pathway: by sequence model
Member: Probable peptidoglycan glycosyltransferase FtsW, gene ftsW (Maqu_2453), UniProt A1U3F9, EC 2.4.99.28
  [GlcNAc-(1->4)-Mur2Ac(oyl-L-Ala-gamma-D-Glu-L-Lys-D-Ala-D-Ala)](n)-di-trans,octa-cis-undecaprenyl diphosphate + beta-D-GlcNAc-(1->4)-Mur2Ac(oyl-L-Ala-gamma-D-Glu-L-Lys-D-Ala-D-Ala)-di-trans,octa-cis-undecaprenyl diphosphate = [GlcNAc-(1->4)-Mur2Ac(oyl-L-Ala-gamma-D-Glu-L-Lys-D-Ala-D-Ala)](n+1)-di-trans,octa-cis-undecaprenyl diphosphate + di-trans,octa-cis-undecaprenyl diphosphate + H(+) [RHEA:23708]
  Location: Cell inner membrane; Multi-pass membrane protein
  Evidence for the pathway: by sequence model
Member: Phospho-N-acetylmuramoyl-pentapeptide-transferase, gene mraY (Maqu_2455), UniProt A1U3G1, EC 2.7.8.13
  UDP-N-acetyl-alpha-D-muramoyl-L-alanyl-gamma-D-glutamyl-meso-2,6-diaminopimeloyl-D-alanyl-D-alanine + di-trans,octa-cis-undecaprenyl phosphate = di-trans,octa-cis-undecaprenyl diphospho-N-acetyl-alpha-D-muramoyl-L-alanyl-D-glutamyl-meso-2,6-diaminopimeloyl-D-alanyl-D-alanine + UMP [RHEA:28386]
  Cofactors: Mg(2+)
  Location: Cell inner membrane; Multi-pass membrane protein
  Evidence for the pathway: by sequence model
Member: UDP-N-acetylglucosamine 1-carboxyvinyltransferase, gene murA (Maqu_2703), UniProt A1U459, EC 2.5.1.7
  phosphoenolpyruvate + UDP-N-acetyl-alpha-D-glucosamine = UDP-N-acetyl-3-O-(1-carboxyvinyl)-alpha-D-glucosamine + phosphate [RHEA:18681]
  Location: Cytoplasm
  Evidence for the pathway: by sequence model
Member: UDP-N-acetylmuramate--L-alanine ligase, gene murC (Maqu_2451), UniProt A1U3F7, EC 6.3.2.8
  UDP-N-acetyl-alpha-D-muramate + L-alanine + ATP = UDP-N-acetyl-alpha-D-muramoyl-L-alanine + ADP + phosphate + H(+) [RHEA:23372]
  Location: Cytoplasm
  Function: Cell wall formation.
  Evidence for the pathway: by sequence model
Member: UDP-N-acetylmuramoylalanine--D-glutamate ligase, gene murD (Maqu_2454), UniProt A1U3G0, EC 6.3.2.9
  UDP-N-acetyl-alpha-D-muramoyl-L-alanine + D-glutamate + ATP = UDP-N-acetyl-alpha-D-muramoyl-L-alanyl-D-glutamate + ADP + phosphate + H(+) [RHEA:16429]
  Location: Cytoplasm
  Function: Cell wall formation. Catalyzes the addition of glutamate to the nucleotide precursor UDP-N-acetylmuramoyl-L-alanine (UMA).
  Evidence for the pathway: by sequence model
Member: UDP-N-acetylglucosamine--N-acetylmuramyl-(pentapeptide) pyrophosphoryl-undecaprenol N-acetylglucosamine transferase, gene murG (Maqu_2452), UniProt A1U3F8, EC 2.4.1.227
  di-trans,octa-cis-undecaprenyl diphospho-N-acetyl-alpha-D-muramoyl-L-alanyl-D-glutamyl-meso-2,6-diaminopimeloyl-D-alanyl-D-alanine + UDP-N-acetyl-alpha-D-glucosamine = di-trans,octa-cis-undecaprenyl diphospho-[N-acetyl-alpha-D-glucosaminyl-(1->4)]-N-acetyl-alpha-D-muramoyl-L-alanyl-D-glutamyl-meso-2,6-diaminopimeloyl-D-alanyl-D-alanine + UDP + H(+) [RHEA:31227]
  Location: Cell inner membrane; Peripheral membrane protein; Cytoplasmic side
  Function: Cell wall formation. Catalyzes the transfer of a GlcNAc subunit on undecaprenyl-pyrophosphoryl-MurNAc-pentapeptide (lipid intermediate I) to form undecaprenyl-pyrophosphoryl-MurNAc-(pentapeptide)GlcNAc (lipid intermediate II).
  Evidence for the pathway: by sequence model

Pathway: peptidoglycan biosynthesis (cell wall biogenesis) in Marinobacter nauticus (strain ATCC 700491 / DSM 11845 / VT8) (Marinobacter aquaeolei).
